A KEGG ortholog group

Diseases
* Age-related macular degeneration (H00821)

Functional classification
* KEGG Orthology (KO) > Brite Hierarchies > Protein families: signaling and cellular processes > Domain-containing proteins not elsewhere classified
* Domain-containing proteins not elsewhere classified > EGF-like domain-containing proteins > hEGF / cEGF domain-containing proteins

Name of this ortholog: hemicentin
KEGG ortholog K17341
Symbol: HMCN

Genes in model organisms
* Homo sapiens (human): HMCN2, HMCN1
* Mus musculus (house mouse): Hmcn1, Hmcn2
* Caenorhabditis elegans (nematode): him-4
* Rattus norvegicus (rat): Hmcn1, Hmcn2
* Danio rerio (zebrafish): hmcn1, hmcn2

References
* Feitosa NM et al. Hemicentin 2 and Fibulin 1 are required for epidermal-dermal junction formation and fin mesenchymal cell migration during zebrafish development. Dev Biol 369:235-48 (2012) doi:10.1016/j.ydbio.2012.06.023
